Caption: Conjectural model of the role of CSP in activation of linoleic acid/omega6 fatty acid-diacylglycerol pathway upon xenobiotic insecticide or juvenile hormone exposure. (1) Some insect cells have the ability to synthesize linoleic acid (C18:2) de novo using fourteen-eighteen carbons-fatty acids (C14–C18) and specific desaturases. (2) C18:2 is fuel molecule for omega6 fatty acid pathways. Molecules such as arachidonyl-CoA ((Z5,Z8,Z11,Z14)-Icosatetraenoyl-CoA or C20:4) are products of a ∆5 desaturase reaction from eicosatrienoyl-CoA (C20:3) as a direct substrate. (3) Synthesis of these fatty acid metabolites leads to phosphatidic acid and therefore to the formation of diacylglycerol (DAG) through the biosynthetic pathway of glycerol-phosphatydilcholins. (4) DAG is a relay molecule in intracellular cascades activated by the binding of regulatory chemical ligand (labelled by a black triangle) to G-protein coupled receptor. This triggers the formation of inositol 1,4,5-triphosphate (IP3) and DAG by PLC (phospholipase C). In turn, IP3 releases the calcium ions (Ca++) from intracellular stocks in the endoplasmic reticulum (ER). (5) DAG (with Ca++) activates (+) protein kinase C (PKC), which in turn induces specific cellular responses by phosporylating a particular set of cellular proteins (ion channels, myosin, cytochrome P450, desaturase enzymes, etc.). Applying xenobiotic insecticide and/or juvenile hormone (JH) activates (+) the DAG pathway and thereby protein phosphorylation (red symbol P) via increased concentrations of C18 and C20 fatty acids on cell growth performance and/or immune response of various tissues, organs and organ systems. The green arrow means that the concentration of C18:2, C18:3 and DAG increases with increasing concentration of xenobiotic insecticides and/or JH. The central role for CSP in ∆12-fatty acid pathway associated with transport of C18:2 for multifunction, immunity, cell development, tissue growth and neuronal plasticity is shown in red.
Paper: Comprehensive History of CSP Genes: Evolution, Phylogenetic Distribution and Functions. Guoxia Liu, et al. Genes (Basel). 2020 Apr;11(4):413. PMC7230875, F6
Pathway figure: Conjectural model of the role of CSP in activation of linoleic acid/omega6 fatty acid-diacylglycerol pathway upon xenobiotic insecticide or juvenile hormone exposure
